Automatic matches of the figure's words to Homo sapiens gene names (unchecked): PFKFB3, RHOA, F2

Caption: Impact of Glycolysis in RA Angiogenesis. FLS in RA efficiently produce ATP via glycolysis, providing essential energy that facilitates the activation of the Rho/ROCK signaling pathway. This pathway plays a pivotal role in upregulating the secretion of various pro-angiogenic factors, including VEGF, FGF, and MMPs. Moreover, lactate, a metabolic byproduct of glycolysis, further stimulates the expression of endogenous FGF, thus expediting the process of angiogenesis (left). In ECs located in RA synovium, the glycolytic process is likely influenced by the enzyme phosphofructokinase-2/fructose-2,6-bisphosphatase isozyme 3 (PFKFB3). PFKFB3 enhances the conversion of fructose-6-phosphate to fructose-2,6-bisphosphate, leading to increased lactate production. This, in turn, promotes the phosphorylation of Akt, facilitating pathological angiogenesis (right)
Paper: Angiogenesis in rheumatoid Arthritis: Pathological characterization, pathogenic mechanisms, and nano-targeted therapeutic strategies. Fang Zhao, et al. Bioact Mater. 2025 Aug;50(NA). PMC12124647, F6
Pathway figure: Impact of Glycolysis in RA Angiogenesis
